an [ArsD arsenite metallochaperone] (cpd48618) in ModelSEED biochemistry

formula C9H18N3O6R6S3, charge 3; SMILES *[NH2+][C@@H](CS)C(=O)O*.*[NH2+][C@@H](CS)C(=O)O*.*[NH2+][C@@H](CS)C(=O)O*

MetaCyc ArsD

Formed in:
- 4 H2O [inside] + ATP [inside] + H+ [inside] + an arsenite-[ArsD arsenite metallochaperone] complex [inside] <=> ADP [inside] + Phosphate [inside] + Arsenite [outside] + an [ArsD arsenite metallochaperone] [inside] (rxn58466)
Consumed in:
- arsenic triglutathione + an [ArsD arsenite metallochaperone] <=> 3 GSH (rxn58005)